Transcription factor: Tob1 (transducer of ErbB-2.1)
Species: Mus musculus
Database: TRRUST v2
Content: regulatory links found by sentence-based text mining and checked by hand

Targets, direction not stated (1):
- Ccnd1 (cyclin D1): PMID 12756225
